Spo0A (Stage 0 sporulation protein A, spo0A, UniProt P06534)

Organism: Bacillus subtilis subsp. subtilis str. 168

Regulation:
Spo0A inhibits (-) SigA

Function:
May play the central regulatory role in sporulation. It may be an element of the effector pathway responsible for the activation of sporulation genes in response to nutritional stress. Spo0A may act in concert with Spo0H (a sigma factor) to control the expression of some genes that are critical to the sporulation process. Repressor of abrB, activator of the spoIIa operon. Binds the DNA sequence 5'-TGNCGAA-3' (0A box).